cytosporone E biosynthetic gene cluster (FunBGCs FBGC00741)

Organism: Corynespora cassiicola JCM 23.3

Genes, in cluster order
- CoCytT (XCG46261.1): major facilitator superfamily transporter CoCytT
- CoCyt1 (XCG46262.1): FAD-dependent monooxygenase CoCyt1
- CoCyt4 (XCG46263.1): short-chain dehydrogenase/reductase CoCyt4
- CoCytR (XCG46264.1): transcription factor CoCytR
- CoCyt2 (XCG46265.1): cupin domain-containing protein CoCyt2
- CoCyt3 (XCG46266.1): short-chain dehydrogenase/reductase CoCyt3
- CoCytS1 (XCG46267.1): polyketide synthase CoCytS1
- CoCytS2 (XCG46268.1): polyketide synthase CoCytS2

References: PMID 38386630